8-oxogeranial reductase
EC 1.3.1.123
Class: Oxidoreductases > Acting on the CH-CH group of donors > With NAD+ or NADP+ as acceptor
Systematic name: (R)-8-oxocitronellyl enol:NADP+ oxidoreductase
Also called: AmISY

Reaction
* (R)-8-oxocitronellyl enol + NADP+ = (6E)-8-oxogeranial + NADPH + H+

Reactions in KEGG
* (6E)-8-Oxogeranial + NADPH + H+ <=> (R)-8-Oxocitronellyl enol + NADP+ (R12519)

Substrates
* (R)-8-oxocitronellyl enol; NADP+

Products
* (6E)-8-oxogeranial; NADPH; H+

Comment
* The enzyme, characterized from the plant Antirrhinum majus (snapdragon), is involved in biosynthesis of 7-epi-iridoids such as antirrhinoside. The enzyme catalyses the stereospecific reduction of 8-oxogeranial, forming an unstable product that in the absence of additional cylases undergoes spontaneous cyclization to (-)-cis,trans-nepetalactol. cf. EC 1.3.1.122, (S)-8-oxocitronellyl enol synthase.

Orthologs
* 8-oxogeranial reductase (AmiISY, K23968)

History
* EC 1.3.1.123 created 2019

References
* Kries H et al. Inverted stereocontrol of iridoid synthase in snapdragon. J Biol Chem 292:14659-14667 (2017) PMID:28701463
* Lichman BR et al. Biocatalytic Strategies towards [4+2] Cycloadditions. Chemistry 25:6864-6877 (2019) PMID:30664302
